EC 2.7.8.33: UDP-N-acetylglucosamine-undecaprenyl-phosphate N-acetylglucosaminephosphotransferase (BRENDA)
BRENDA pathways: teichoic acid biosynthesis
MetaCyc pathways: Escherichia coli serotype O:104 O antigen biosynthesis; Escherichia coli serotype O:107 O antigen biosynthesis; Escherichia coli serotype O:111/Salmonella enterica serotype O:35 O antigen biosynthesis; Escherichia coli serotype O:117 O antigen biosynthesis; Escherichia coli serotype O:127 O antigen biosynthesis; Escherichia coli serotype O:128 O antigen biosynthesis; Escherichia coli serotype O:149/Shigella boydii serotype O1 O antigen biosynthesis; Escherichia coli serotype O:15 O antigen biosynthesis; Escherichia coli serotype O:152 O antigen biosynthesis; Escherichia coli serotype O:157/Salmonella enterica serotype O:30 O antigen biosynthesis; Escherichia coli serotype O:169 O antigen biosynthesis; Escherichia coli serotype O:177 O antigen biosynthesis; Escherichia coli serotype O:183/Shigella boydii serotype O:10 O antigen biosynthesis; Escherichia coli serotype O:1B/Salmonella enterica serotype O:42 O antigen biosynthesis; Escherichia coli serotype O:2 O antigen biosynthesis; Escherichia coli serotype O:21/Salmonella enterica serotype O:38 O antigen biosynthesis; Escherichia coli serotype O:49 O antigen biosynthesis; Escherichia coli serotype O:50 O antigen biosynthesis; Escherichia coli serotype O:51/Salmonella enterica serotype O:57 O antigen biosynthesis; Escherichia coli serotype O:52 O antigen biosynthesis; Escherichia coli serotype O:55/Salmonella enterica serotype O:50 O antigen biosynthesis; Escherichia coli serotype O:56 O antigen biosynthesis; Escherichia coli serotype O:7 O antigen biosynthesis; Escherichia coli serotype O:71/Salmonella enterica serotype O:28ac O antigen biosynthesis; Escherichia coli serotype O:77/Salmonella enterica serotype O:6,14 O antigen biosynthesis; Escherichia coli serotype O:8 O antigen biosynthesis; Escherichia coli serotype O:85/Salmonella enterica serotype O:17 O antigen biosynthesis; Escherichia coli serotype O:86 O antigen biosynthesis; Escherichia coli serotype O:9 O antigen biosynthesis; Escherichia coli serotype O:9a O antigen biosynthesis; H. pylori 26695 O-antigen biosynthesis; Salmonella enterica serotype O:13 O antigen biosynthesis; Salmonella enterica serotype O:18 O antigen biosynthesis; Salmonella enterica serotype O:39 O antigen biosynthesis; Salmonella enterica serotype O:54 O antigen biosynthesis; Salmonella enterica serotype O:6,7 O antigen biosynthesis; Shigella boydii serotype 6 O antigen biosynthesis; enterobacterial common antigen biosynthesis; poly(3-O-beta-D-glucopyranosyl-N-acetylgalactosamine 1-phosphate) wall teichoic acid biosynthesis; poly(glycerol phosphate) wall teichoic acid biosynthesis; poly(ribitol phosphate) wall teichoic acid biosynthesis I (B. subtilis); poly(ribitol phosphate) wall teichoic acid biosynthesis II (S. aureus)

Protein in Escherichia coli: wecA (P0AC78) [Rush 1997, Lehrer 2007, Amer 2001]; studied in [Hug 2011, Furlong 2012]
Natural substrates and products in Escherichia coli: UDP-N-acetyl-D-glucosamine + ditrans,polycis-undecaprenyl phosphate -> UMP + N-acetyl-D-glucosaminyldiphospho-ditrans,polycis-undecaprenol (initiates the biosynthesis of enterobacterial common antigen and O-antigen lipopolysaccharide) [Lehrer 2007]
Substrates and products in Escherichia coli: UDP-N-acetyl-D-glucosamine + ditrans,polycis-undecaprenyl phosphate -> UMP + N-acetyl-D-glucosaminyldiphospho-ditrans,polycis-undecaprenol (the enzyme has a strict preference for fully unsaturated polyprenyl phosphate substrates. Undecaprenyl phosphate and pentadecaprenyl phosphate are utilized with higher catalytic efficiency compared to nonaprenyl phosphate) [Rush 1997]; UDP-N-acetyl-D-glucosamine + nonaprenyl phosphate -> UMP + N-acetyl-D-glucosaminyldiphospho-nonaprenol (the enzyme has a strict preference for fully unsaturated polyprenyl phosphate substrates. Undecaprenyl phosphate and pentadecaprenyl phosphate are utilized with higher catalytic efficiency compared to nonaprenyl phosphate) [Rush 1997]; UDP-N-acetyl-D-glucosamine + pentadecaprenyl phosphate -> UMP + N-acetyl-D-glucosaminyldiphospho-pentadecaprenol (the enzyme has a strict preference for fully unsaturated polyprenyl phosphate substrates. Undecaprenyl phosphate and pentadecaprenyl phosphate are utilized with higher catalytic efficiency compared to nonaprenyl phosphate) [Rush 1997]; UDP-N-acetyl-D-glucosamine + ditrans,polycis-undecaprenyl phosphate -> UMP + N-acetyl-D-glucosaminyldiphospho-ditrans,polycis-undecaprenol (Asp156 is required for catalysis) [Lehrer 2007]; UDP-N-acetyl-D-glucosamine + heptaprenyl phosphate -> UMP + N-acetyl-D-glucosaminyldiphospho-heptaprenol [Hug 2011]; UDP-N-acetyl-D-glucosamine + ditrans,polycis-undecaprenyl phosphate -> UMP + N-acetyl-D-glucosaminyldiphospho-ditrans,polycis-undecaprenol [Furlong 2012]
Metals and ions in Escherichia coli: Mg2+ (maximal in presence of 20-40 mM MgCl2) [Rush 1997]; Mg2+ (either Mg2+ or Mn2+ activates the enzyme. In vitro and in the presence of excess UDP-GlcNAc, the enzyme is nearly six times more effective with Mn2+ than with Mg2+. KM-values for wild-type and mutant enzymes) [Lehrer 2007]; Mn2+ (either Mg2+ or Mn2+ activates the enzyme. In vitro and in the presence of excess UDP-GlcNAc, the enzyme is nearly six times more effective with Mn2+ than with Mg2+. KM-values for wild-type and mutant enzymes) [Lehrer 2007]; Mg2+ (required) [Furlong 2012]
Inhibitors (-) in Escherichia coli: CHAPS (i.e 3-[(3-cholamidopropyl)-dimethylammonio]-lpropane-sulfonate) [Rush 1997]; tunicamycin [Furlong 2012]
KM in Escherichia coli: 0.0056 mM for UDP-N-acetyl-D-glucosamine (pH 8.0, 37°C) [Rush 1997]; 0.00012 mM for UDP-N-acetyl-D-glucosamine (pH 8.5, 37°C, in presence of Mg2+) [Lehrer 2007]; 0.00019 mM for UDP-N-acetyl-D-glucosamine (pH 8.5, 37°C, in presence of Mn2+) [Lehrer 2007]; 0.00007 mM for UDP-N-acetyl-D-glucosamine (mutant enzyme, in 50 mM of Tris-HCl (pH 8.0), 40 mM of MgCl2, at 37°C) [Furlong 2012]; 0.00008 mM for UDP-N-acetyl-D-glucosamine (wild type enzyme, in 50 mM of Tris-HCl (pH 8.0), 40 mM of MgCl2, at 37°C) [Furlong 2012]
Localisation in Escherichia coli: membrane [Rush 1997, Furlong 2012]; membrane (integral membrane protein. the C terminus of WecA is exposed to the cytosol. Localizes to discrete regions in the bacterial plasma membrane) [Lehrer 2007]; membrane (design of a vector system to generate C-terminal protein fusions to the FLAG epitope, which is used to find conditions to monitor WecA by immunoblot analysis with anti-FLAG antibodies, to determine the correct site for initiation of translation, and to investigate the localization of hybrid proteins in the cytoplasmic membrane) [Amer 2001]; membrane (modelling of the topology of WecA taking into account the available experimental data from the topological analysis of MraY) [Amer 2001]
Variants in Escherichia coli: D156E (no detectable transfer activity) [Lehrer 2007]; D156N (no detectable transfer activity) [Lehrer 2007]; D159E (transfer activity is drastically reduced, compared to wild-type enzyme) [Lehrer 2007]; D159N (transfer activity is drastically reduced, compared to wild-type enzyme) [Lehrer 2007]; D90E (slightly reduced velocities and small increases in the apparent Km for UDPGlcNAc. In membranes containing the D90E form of WecA, the apparent Km values for Mg2+ and Mn2+ increases 3-5fold compared to the apparent Km of the parental enzyme) [Lehrer 2007]; D90N (slightly reduced velocities and small increases in the apparent Km for UDPGlcNAc. In membranes containing the D90N form of WecA, the apparent Km values for Mg2+ and Mn2+ increases 3-5fold compared to the apparent Km of the parental enzyme) [Lehrer 2007]; D91E (membranes containing WecA-D91E exhibit a 6fold decrease in the apparent Km for UDP-GlcNAc compared to the apparent Km of the wild-type enzyme. In membranes containing the D91E form of WecA, the apparent Km values with Mg2+ decreases 3fold, compared to the apparent Km of the wild-type parental enzyme) [Lehrer 2007]; D91N (in membranes containing the D91N form of WecA, the apparent Km values with Mg2+ increases 3fold, compared to the apparent Km of the wild-type parental enzyme) [Lehrer 2007]; D217A (the mutation results in reduced enzymatic activity) [Furlong 2012]; D217E (the mutation results in a slightly more active enzyme) [Furlong 2012]; D217K (inactive) [Furlong 2012]; D217N (the mutation results in a more active enzyme and leads to more than 2fold increase in Vmax without significant change in the Km for the UDP-N-acetyl-D-glucosamine) [Furlong 2012]; D217S (the mutation results in a more active enzyme) [Furlong 2012]; F214A (the mutation results in severely reduced enzymatic activity) [Furlong 2012]; G216A (inactive) [Furlong 2012]; M215A (the mutation results in a slightly more active enzyme) [Furlong 2012]; V213A (the mutation results in severely reduced enzymatic activity) [Furlong 2012]
Subunits in Escherichia coli: x * 38000, SDS-PAGE [Lehrer 2007]; x * 40957, calculated from sequence [Lehrer 2007]
Molecular weight in Escherichia coli: 38000 Da (SDS-PAGE) [Lehrer 2007]; 40957 Da (x * 40957, calculated from sequence) [Lehrer 2007]; 40960 Da (calculated from sequence) [Lehrer 2007]
pH optimum in Escherichia coli: 8.5 (assay at) [Lehrer 2007]
Temperature optimum in Escherichia coli: 37 °C (assay at) [Lehrer 2007]
pI in Escherichia coli: 10.01 (calculated from sequence) [Lehrer 2007]
Cloning in Escherichia coli: design of a vector system to generate C-terminal protein fusions to the FLAG epitope, which is used to find conditions to monitor WecA by immunoblot analysis with anti-FLAG antibodies, to determine the correct site for initiation of translation, and to investigate the localization of hybrid proteins in the cytoplasmic membrane [Amer 2001]; detailed examination of the role of a conserved motif within the predicted large cytosolic loop [Amer 2001]; expressed in Escherichia coli MV501 cells [Furlong 2012]
Purification in Escherichia coli: Co2+ affinity chromatography [Furlong 2012]
Names used in Escherichia coli: GlcNAc-P-P-Und synthase [Rush 1997]; GPT [Rush 1997]; UDP-GlcNAc:undecaprenyl phosphate N-acetylglucosaminyl 1-P transferase [Rush 1997]; WecA [Lehrer 2007, Amer 2001, Hug 2011, Furlong 2012]; GlcNAc:undecaprenyl-phosphate GlcNAc-1-phosphate transferase [Amer 2001]; Rfe [Amer 2001]; UDP-N-acetylglucosamine:undecaprenyl-phosphate GlcNAc-1-phosphate transferase [Amer 2001]; PNPT [Hug 2011, Furlong 2012]; polyprenyl-P N-acetylhexosamine-1-P transferase [Hug 2011]; undecaprenyl-phosphate N-acetylhexosamine-1-phosphate transferase [Hug 2011]; polyisoprenyl-phosphate N-acetylaminosugar-1-phosphate transferase [Furlong 2012]

Protein in Thermotoga maritima: wecA (Q9X1N5) [Al-Dabbagh 2009, Al-Dabbagh 2008]; wecA (Q9X1N5) (gene wecA) [Al-Dabbagh 2016]
Reaction and mechanism in Thermotoga maritima: UDP-N-acetyl-alpha-D-glucosamine + ditrans,octacis-undecaprenyl phosphate = UMP + N-acetyl-alpha-D-glucosaminyl-diphospho-ditrans,octacis-undecaprenol (a one-step, single displacement mechanism. The oxyanion of the polyprenyl-phosphate attacks the beta-phosphate of the nucleotide substrate, leading to the formation of lipid product and the liberation of UMP. The involvement of an invariant aspartyl residue in the deprotonation of the lipid substrate is possible) [Al-Dabbagh 2016]
Natural substrates and products in Thermotoga maritima: UDP-N-acetyl-D-glucosamine + ditrans,polycis-undecaprenyl phosphate -> UMP + N-acetyl-D-glucosaminyldiphospho-ditrans,polycis-undecaprenol (the product ditrans,polycis-undecaprenyl-N-acetyl-D-glucosaminyl diphosphate is an essential lipid intermediate for the biosynthesis of various bacterial cell envelope components) [Al-Dabbagh 2009]; UDP-N-acetyl-D-glucosamine + ditrans,polycis-undecaprenyl phosphate -> UMP + N-acetyl-D-glucosaminyldiphospho-ditrans,polycis-undecaprenol (the enzyme catalyzes the first membrane step of the biosynthesis of various polymers of the bacterial cell wall such as the O-antigen and enterobacterial common antigen) [Al-Dabbagh 2008]; UDP-N-acetyl-alpha-D-glucosamine + ditrans,octacis-undecaprenyl phosphate <=> UMP + N-acetyl-alpha-D-glucosaminyl-diphospho-ditrans,octacis-undecaprenol (the enzyme is highly specific for UDP-GlcNAc, its physiological substrate) [Al-Dabbagh 2016]
Substrates and products in Thermotoga maritima: UDP-N-acetyl-D-glucosamine + ditrans,polycis-undecaprenyl phosphate -> UMP + N-acetyl-D-glucosaminyldiphospho-ditrans,polycis-undecaprenol (the reverse reaction is about 1% of the forward reaction) [Al-Dabbagh 2009]; UDP-N-acetyl-D-glucosamine + heptaprenyl phosphate -> UMP + N-acetyl-D-glucosaminyldiphospho-heptaprenol [Al-Dabbagh 2009]; no activity with farnesyl phosphate and geranylgeranyl phosphate. Heptaprenyl phosphate shows 3% of the activity compared to ditrans,polycis-undecaprenyl phosphate [Al-Dabbagh 2008]; UDP-N-acetyl-D-glucosamine + ditrans,polycis-undecaprenyl phosphate -> UMP + N-acetyl-D-glucosaminyldiphospho-ditrans,polycis-undecaprenol (a minimal length of 35 carbons is required for the lipid substrate) [Al-Dabbagh 2008]; UDP-N-acetyl-D-glucosamine + dodecaprenyl phosphate -> UMP + N-acetyl-D-glucosaminyldiphospho-dodecaprenol (about 85% of the activity compared to ditrans,polycis-undecaprenyl phosphate. A minimal length of 35 carbons is required for the lipid substrate) [Al-Dabbagh 2008]; UDP-N-acetyl-D-glucosamine + heptaprenyl phosphate -> UMP + N-acetyl-D-glucosaminyldiphospho-heptaprenol (about 80% of the activity compared to ditrans,polycis-undecaprenyl phosphate. A minimal length of 35 carbons is required for the lipid substrate) [Al-Dabbagh 2008]; UDP-N-acetyl-D-glucosamine + octaprenyl phosphate -> UMP + N-acetyl-D-glucosaminyldiphospho-octaprenol (as active as ditrans,polycis-undecaprenyl phosphate. A minimal length of 35 carbons is required for the lipid substrate) [Al-Dabbagh 2008]; UDP-N-acetyl-D-glucosamine + pentadecaprenyl phosphate -> UMP + N-acetyl-D-glucosaminyldiphospho-pentadecaprenol (about 70% of the activity compared to ditrans,polycis-undecaprenyl phosphate. A minimal length of 35 carbons is required for the lipid substrate) [Al-Dabbagh 2008]; the enzyme does not display any diphosphatase activity on the nucleotide substrate. Enzyme catalytic mechanism and substrate specificity, overview. The minimal length of the carbon chain of the lipid substrate for an efficient catalysis is 35. The essential aspartate residue, that is invariant in the superfamily, is Asp72 in Thermotoga maritima WecA, the residue is involved in the deprotonation of the lipid substrate during the catalytic process. No activity by the enzyme with UDP-galactose, UDP-GalNAc, GDP-glucose, ADP-ribose, UDP-glucuronic acid, GDP-D-mannose, and UDP-hexanolamine [Al-Dabbagh 2016]; UDP-N-acetyl-alpha-D-glucosamine + ditrans,octacis-undecaprenyl phosphate <=> UMP + N-acetyl-alpha-D-glucosaminyl-diphospho-ditrans,octacis-undecaprenol (the forward and reverse exchange reactions required the presence of the second substrate, undecaprenyl phosphate and UMP, respectively. The nucleotide substrate UDPMurNAc-pentapeptide, as well as the nucleotide product UMP, can bind to MraY in the absence of lipid ligands. The enzyme is highly specific for UDP-GlcNAc, its physiological substrate) [Al-Dabbagh 2016]
Metals and ions in Thermotoga maritima: Mg2+ (absolute requirement for a divalent cation (Mg2+), optimal activity at 10 mM, inhibitory at higher conventrations, no activity in absence of Mg2+) [Al-Dabbagh 2008]; Mg2+ (essentially required) [Al-Dabbagh 2016]
Activators (+) in Thermotoga maritima: 3,6,9,12,15,18-hexaoxatriacontan-1-ol (i.e. C12E6, optimal concentration is 90-200 mM) [Al-Dabbagh 2008]; Triton X-100 (optimal concentration is 50-120 mM) [Al-Dabbagh 2008]
Inhibitors (-) in Thermotoga maritima: KCl (125 mM, about 50% of maximal activity) [Al-Dabbagh 2008]; Mg2+ (250 mM, no activity. 10 mM Mg2+ optimally activates the enzyme) [Al-Dabbagh 2008]; NaCl (200 mM, about 50% of maximal activity) [Al-Dabbagh 2008]; tunicamycin (11 nM, 50% inhibition) [Al-Dabbagh 2008]; dodecylamine [Al-Dabbagh 2016]
KM in Thermotoga maritima: 0.12 mM for ditrans,polycis-undecaprenyl phosphate (pH 8, 65°C) [Al-Dabbagh 2008]; 0.62 mM for UDP-N-acetyl-D-glucosamine (pH 8, 65°C) [Al-Dabbagh 2008]
kcat in Thermotoga maritima: 1.2 s-1 for UDP-N-acetyl-D-glucosamine (pH 8, 65°C) [Al-Dabbagh 2008]; 1.2 s-1 for ditrans,polycis-undecaprenyl phosphate (pH 8, 65°C) [Al-Dabbagh 2008]
Specific activity in Thermotoga maritima: 0.2895 µmol/min/mg (pH 8, 65°C) [Al-Dabbagh 2008]
Function in Thermotoga maritima: evolution (the enzyme is a member of the polyprenyl-phosphate N-acetylhexosamine 1-phosphate transferase, P2HPT, superfamily) [Al-Dabbagh 2016]; metabolism (WecA catalyzes the first membrane step of the biosynthesis of many cell wall polymers such as the O-antigen, teichoic acids and arabinogalactan) [Al-Dabbagh 2016]; physiological function (enzyme WecA, catalyzes the transfer of the phospho-GlcNAc moiety of UDP-N-acetylglucosamine onto the same lipid carrier, leading to the formation of N-acetyl-alpha-D-glucosaminyl-diphospho-ditrans,octacis-undecaprenol that is essential for the synthesis of various bacterial cell envelope components. Undecaprenyl diphosphoryl-N-acetylglucosamine (lipid intermediate I) is a ubiquitous compound in all kingdoms of life. the enzyme is involved in the initiation of enterobacterial common antigen biosynthesis) [Al-Dabbagh 2016]
Localisation in Thermotoga maritima: membrane (integral membrane protein) [Al-Dabbagh 2009, Al-Dabbagh 2008]; cell wall [Al-Dabbagh 2016]
Variants in Thermotoga maritima: D72A (site-directed mutagenesis, very low activity of the mutant protein at pH 8.0, which represents only about 1.2% of the wild-type activity. At pH 7.0, the mutant protein is totally inactive. Increasing the pH from 8 to 9 results in a 2.5fold increase of the D72A mutant activity, while the wild-type enzyme activity rather decreases, from 310 to 240 U/mg of protein) [Al-Dabbagh 2016]
Subunits in Thermotoga maritima: x * 30000, SDS-PAGE [Al-Dabbagh 2008]; x * 33876, calculated from sequence [Al-Dabbagh 2008]
Molecular weight in Thermotoga maritima: 30000 Da (SDS-PAGE) [Al-Dabbagh 2008]; 33876 Da (x * 33876, calculated from sequence) [Al-Dabbagh 2008]; 33880 Da (calculated from sequence) [Al-Dabbagh 2008]
pH optimum in Thermotoga maritima: 8 (assay at) [Al-Dabbagh 2009, Al-Dabbagh 2016]; 8 [Al-Dabbagh 2008]
pH range in Thermotoga maritima: 6.5-9.5 (pH 6.5: about 50% of maximal activity, pH 9.5: about 70% of maximal activity) [Al-Dabbagh 2008]
Temperature optimum in Thermotoga maritima: 65 °C (assay at) [Al-Dabbagh 2009, Al-Dabbagh 2016]; 65 °C [Al-Dabbagh 2008]
Temperature range in Thermotoga maritima: 50-67 °C (50°C: about 50% of maximal activity, 67°C: about 50% of maximal activity) [Al-Dabbagh 2008]
Cloning in Thermotoga maritima: cloned into pET2130, generating the plasmid pWTM8. The wecA gene product is expressed with an N-terminal polyhistidine tag, expression in Escherichia coli C43(DE3) [Al-Dabbagh 2008]; gene wecA, cloning in Escherichia coli strain DH5alpha [Al-Dabbagh 2016]
Purification in Thermotoga maritima: n-dodecyl-beta-D-maltoside is the most efficient detergent for both the extraction and purification steps of the WecA protein [Al-Dabbagh 2008]; recombinant wild-type and D72A mutant enzymes [Al-Dabbagh 2016]
Names used in Thermotoga maritima: WecA transferase [Al-Dabbagh 2009]; UDP-GlcNAc:undecaprenyl-phosphate GlcNAc-1-phosphate transferase [Al-Dabbagh 2008]; WecA [Al-Dabbagh 2008, Al-Dabbagh 2016]

Protein in Bacillus subtilis: tagO (O34753) (TagO; gene tagO) [Ishizaki 2013]
Natural substrates and products in Bacillus subtilis: UDP-N-acetyl-alpha-D-glucosamine + ditrans,octacis-undecaprenyl phosphate -> UMP + N-acetyl-alpha-D-glucosaminyl-diphospho-ditrans,octacis-undecaprenol [Ishizaki 2013]
Inhibitors (-) in Bacillus subtilis: caprazamycin B [Ishizaki 2013]; CPZEN-45 (the primary target of CPZEN-45 in Bacillus subtilis is TagO, which is a different target from that of the parent caprazamycins. CPZEN-45 is not effective against a strain overexpressing undecaprenyl-phosphate-GlcNAc-1-phosphate transferase (TagO, involved in the biosynthesis of teichoic acid) due to a mutation T728G in the tagO gene ir responsible for the spontaneous CPZEN-45-resistant strain. Very poor inhibition by vancomycin) [Ishizaki 2013]; tunicamycin [Ishizaki 2013]
IC50 in Bacillus subtilis: 0.00005 mM for CPZEN-45 (pH and temperature not specified in the publication) [Ishizaki 2013]; 0.00015 mM for caprazamycin B (pH and temperature not specified in the publication) [Ishizaki 2013]
Function in Bacillus subtilis: metabolism (the enzyme is involved in the biosynthetic pathway of peptidoglycan and teichoic acid in Bacillus subtilis strain 168, overview) [Ishizaki 2013]
Variants in Bacillus subtilis: T728G (naturally occuring mutation in TagO leading to CPZEN-45 resistance) [Ishizaki 2013]
Names used in Bacillus subtilis: TagO [Ishizaki 2013]; undecaprenyl-phosphate-GlcNAc-1-phosphate transferase [Ishizaki 2013]

Protein in Thermotoga maritima MSB8 / DSM 3109 / ATCC 43589: wecA (Q9X1N5) [Al-Dabbagh 2008]
Natural substrates and products in Thermotoga maritima MSB8 / DSM 3109 / ATCC 43589: UDP-N-acetyl-D-glucosamine + ditrans,polycis-undecaprenyl phosphate -> UMP + N-acetyl-D-glucosaminyldiphospho-ditrans,polycis-undecaprenol (the enzyme catalyzes the first membrane step of the biosynthesis of various polymers of the bacterial cell wall such as the O-antigen and enterobacterial common antigen) [Al-Dabbagh 2008]
Substrates and products in Thermotoga maritima MSB8 / DSM 3109 / ATCC 43589: no activity with farnesyl phosphate and geranylgeranyl phosphate. Heptaprenyl phosphate shows 3% of the activity compared to ditrans,polycis-undecaprenyl phosphate [Al-Dabbagh 2008]; UDP-N-acetyl-D-glucosamine + ditrans,polycis-undecaprenyl phosphate -> UMP + N-acetyl-D-glucosaminyldiphospho-ditrans,polycis-undecaprenol (a minimal length of 35 carbons is required for the lipid substrate) [Al-Dabbagh 2008]; UDP-N-acetyl-D-glucosamine + dodecaprenyl phosphate -> UMP + N-acetyl-D-glucosaminyldiphospho-dodecaprenol (about 85% of the activity compared to ditrans,polycis-undecaprenyl phosphate. A minimal length of 35 carbons is required for the lipid substrate) [Al-Dabbagh 2008]; UDP-N-acetyl-D-glucosamine + heptaprenyl phosphate -> UMP + N-acetyl-D-glucosaminyldiphospho-heptaprenol (about 80% of the activity compared to ditrans,polycis-undecaprenyl phosphate. A minimal length of 35 carbons is required for the lipid substrate) [Al-Dabbagh 2008]

Protein in Helicobacter pylori: studied in [Hug 2010]
Substrates and products in Helicobacter pylori: wecAHP complementes O antigen synthesis in the Escherichia coli wecA mutant [Hug 2010]
Names used in Helicobacter pylori: UDP-GlcNAc:undecaprenyl-phosphate GlcNAc-1-phosphate transferase [Hug 2010]; WecAHP [Hug 2010]

Protein in Thermotoga maritima ATCC 43589: wecA (Q9X1N5) (gene wecA) [Al-Dabbagh 2016]
Natural substrates and products in Thermotoga maritima ATCC 43589: UDP-N-acetyl-alpha-D-glucosamine + ditrans,octacis-undecaprenyl phosphate <=> UMP + N-acetyl-alpha-D-glucosaminyl-diphospho-ditrans,octacis-undecaprenol (the enzyme is highly specific for UDP-GlcNAc, its physiological substrate) [Al-Dabbagh 2016]
Substrates and products in Thermotoga maritima ATCC 43589: the enzyme does not display any diphosphatase activity on the nucleotide substrate. Enzyme catalytic mechanism and substrate specificity, overview. The minimal length of the carbon chain of the lipid substrate for an efficient catalysis is 35. The essential aspartate residue, that is invariant in the superfamily, is Asp72 in Thermotoga maritima WecA, the residue is involved in the deprotonation of the lipid substrate during the catalytic process. No activity by the enzyme with UDP-galactose, UDP-GalNAc, GDP-glucose, ADP-ribose, UDP-glucuronic acid, GDP-D-mannose, and UDP-hexanolamine [Al-Dabbagh 2016]; UDP-N-acetyl-alpha-D-glucosamine + ditrans,octacis-undecaprenyl phosphate <=> UMP + N-acetyl-alpha-D-glucosaminyl-diphospho-ditrans,octacis-undecaprenol (the forward and reverse exchange reactions required the presence of the second substrate, undecaprenyl phosphate and UMP, respectively. The nucleotide substrate UDPMurNAc-pentapeptide, as well as the nucleotide product UMP, can bind to MraY in the absence of lipid ligands. The enzyme is highly specific for UDP-GlcNAc, its physiological substrate) [Al-Dabbagh 2016]

Protein in Actinobacillus pleuropneumoniae serotype 5b L20: A3N2K2 [Yan 2020]
Function in Actinobacillus pleuropneumoniae serotype 5b L20: physiological function (strains lacking transcription regulator component CpxAR or WecA are more susceptible to these stresses than the wild-type, but the complemented strains show phenotypes similar to those of the wild-type. Mice infected with strains lacking CpxAR or WecA activity exhibit lower mortality and bacterial loads in the lung than those infected with the wild-type or complemented strains) [Yan 2020]
Expression in Actinobacillus pleuropneumoniae serotype 5b L20: up-regulated (CpxR positively regulates WecA expression by directly binding to the putative promoter region of WecA) [Yan 2020]
Names used in Actinobacillus pleuropneumoniae serotype 5b L20: WecA [Yan 2020]

Protein in Bacillus subtilis 168: tagO (O34753) (TagO; gene tagO) [Ishizaki 2013]
Natural substrates and products in Bacillus subtilis 168: UDP-N-acetyl-alpha-D-glucosamine + ditrans,octacis-undecaprenyl phosphate -> UMP + N-acetyl-alpha-D-glucosaminyl-diphospho-ditrans,octacis-undecaprenol [Ishizaki 2013]

References:
[Al-Dabbagh 2009] Al-Dabbagh, B.; Blanot, D.; Mengin-Lecreulx, D.; Bouhss, A. Preparative enzymatic synthesis of polyprenyl-pyrophosphoryl-N-acetylglucosamine, an essential lipid intermediate for the biosynthesis of various bacterial cell envelope polymers (2009), Anal. Biochem., 391, 163-165.
[Rush 1997] Rush, J.S.; Rick, P.D.; Waechter, C.J. Polyisoprenyl phosphate specificity of UDP-GlcNAc:undecaprenyl phosphate N-acetylglucosaminyl 1-P transferase from E.coli (1997), Glycobiology, 7, 315-322.
[Lehrer 2007] Lehrer, J.; Vigeant, K.A.; Tatar, L.D.; Valvano, M.A. Functional characterization and membrane topology of Escherichia coli WecA, a sugar-phosphate transferase initiating the biosynthesis of enterobacterial common antigen and O-antigen lipopolysaccharide (2007), J. Bacteriol., 189, 2618-2628.
[Al-Dabbagh 2008] Al-Dabbagh, B.; Mengin-Lecreulx, D.; Bouhss, A. Purification and characterization of the bacterial UDP-GlcNAc:undecaprenyl-phosphate GlcNAc-1-phosphate transferase WecA (2008), J. Bacteriol., 190, 7141-7146.
[Amer 2001] Amer, A.O.; Valvano, M.A. Conserved amino acid residues found in a predicted cytosolic domain of the lipopolysaccharide biosynthetic protein WecA are implicated in the recognition of UDP-N-acetylglucosamine (2001), Microbiology, 147, 3015-3025.
[Hug 2010] Hug, I.; Couturier, M.R.; Rooker, M.M.; Taylor, D.E.; Stein, M.; Feldman, M.F. Helicobacter pylori lipopolysaccharide is synthesized via a novel pathway with an evolutionary connection to protein N-glycosylation (2010), PLoS Pathog., 6, e1000819.
[Hug 2011] Hug, I.; Feldman, M.F. Analogies and homologies in lipopolysaccharide and glycoprotein biosynthesis in bacteria (2011), Glycobiology, 21, 138-151.
[Furlong 2012] Furlong, S.E.; Valvano, M.A. Characterization of the highly conserved VFMGD motif in a bacterial polyisoprenyl-phosphate N-acetylaminosugar-1-phosphate transferase (2012), Protein Sci., 21, 1366-1375.
[Al-Dabbagh 2016] Al-Dabbagh, B.; Olatunji, S.; Crouvoisier, M.; El Ghachi, M.; Blanot, D.; Mengin-Lecreulx, D.; Bouhss, A. Catalytic mechanism of MraY and WecA, two paralogues of the polyprenyl-phosphate N-acetylhexosamine 1-phosphate transferase superfamily (2016), Biochimie, 127, 249-257.
[Ishizaki 2013] Ishizaki, Y.; Hayashi, C.; Inoue, K.; Igarashi, M.; Takahashi, Y.; Pujari, V.; Crick, D.C.; Brennan, P.J.; Nomoto, A. Inhibition of the first step in synthesis of the mycobacterial cell wall core, catalyzed by the GlcNAc-1-phosphate transferase WecA, by the novel caprazamycin derivative CPZEN-45 (2013), J. Biol. Chem., 288, 30309-30319.
[Yan 2020] Yan, K.; Liu, T.; Duan, B.; Liu, F.; Cao, M.; Peng, W.; Dai, Q.; Chen, H.; Yuan, F.; Bei, W. The CpxAR two-component system contributes to growth, stress resistance, and virulence of Actinobacillus pleuropneumoniae by upregulating wecA transcription (2020), Front. Microbiol., 11, 1026 .